Automatic matches of the figure's words to Homo sapiens gene names (unchecked): TLR4, ARF3, MYD88, TIRAP

Caption: BIG1 plays a crucial role in mediating the activation of TLR4-MyD88 signaling pathways through its interaction with ARF3 during the pathological process of sepsis. BIG1 deficiency caused an inhibitory ARF3 activation, which inhibited the activation of PIP5K induced by LPS, resulting in the reduced PIP2 production and the recruitment of TIRAP to the plasma membrane. This caused an inhibitory activation of TLR4-MyD88 signaling pathway, and eventually decreased the production of pro-inflammatory cytokines, and alleviated the inflammatory injury resulted from sepsis.
Paper: BIG1 controls macrophage pro-inflammatory responses through ARF3-mediated PI(4,5)P2 synthesis. Lixin Liu, et al. Cell Death Dis. 2020 May;11(5):374. PMC7229175, F7
Pathway figure: BIG1 controls macrophage pro-inflammatory responses through ARF3-mediated PI(4,5)P2 synthesis
